Reaction catalysed:
- 4-deoxy-4-sulfo-D-erythrose = 4-deoxy-4-sulfo-D-erythrulose
Rhea reactions: 4-deoxy-4-sulfo-D-erythrose = 4-deoxy-4-sulfo-D-erythrulose (RHEA:70807)

Swiss-Prot proteins (1 in 1 organisms):
- Clostridium sp. (strain MSTE9): sqwI (J0MXJ0)

This is EC 5.3.1.37, 4-deoxy-4-sulfo-D-erythrose isomerase.
Class: Isomerases (EC 5.-.-.-) > Intramolecular oxidoreductases (EC 5.3.-.-) > Interconverting aldoses and ketoses (EC 5.3.1.-)
Comments:
- The enzyme, characterized from the bacterium Clostridium sp. MSTE9, is involved in a D-sulfoquinovose degradation pathway.
